Fatty Acid Containing acetylenic bond Biosynthesis

ModelSEED biochemistry holds 15 reactions in this class.

Broader classes: Unsaturated Fatty Acid Biosynthesis; Fatty Acid Biosynthesis; Fatty Acid and Lipid Biosynthesis

Pathways whose reactions all fall in this class (3):
- 5-hexynoate biosynthesis (3 reactions)
- crepenynate biosynthesis (4 reactions)
- dicranin biosynthesis (8 reactions)